An enzyme

[Reaction]
  agroclavine + NADP+ = 6,8-dimethyl-6,7,8,9-tetradehydroergoline + NADPH + H+

[Reactions in KEGG]
  Agroclavine + NADP+ <=> 6,8-Dimethyl-6,7,8,9-tetradehydroergoline + NADPH + H+ (R10229)

[Substrates]
  agroclavine; NADP+

[Products]
  6,8-dimethyl-6,7,8,9-tetradehydroergoline; NADPH; H+

[Pathways]
  Indole alkaloid biosynthesis (map00901)
  Biosynthesis of secondary metabolites (map01110)

The enzyme described above: agroclavine dehydrogenase
EC 1.5.1.46
Class: Oxidoreductases > Acting on the CH-NH group of donors > With NAD+ or NADP+ as acceptor
Systematic name: agroclavine:NADP+ oxidoreductase
Also called: easG (gene name)

[Comment]
  The enzyme participates in the biosynthesis of ergotamine, an ergot alkaloid produced by some fungi of the Clavicipitaceae family. The reaction is catalysed in the opposite direction to that shown. The substrate for the enzyme is an iminium intermediate that is formed spontaneously from chanoclavine-I aldehyde in the presence of glutathione.

[Orthologs]
  agroclavine dehydrogenase (EASG, K21819)

[History]
  EC 1.5.1.46 created 2013

[References]
  Matuschek M et al. New insights into ergot alkaloid biosynthesis in Claviceps purpurea: an agroclavine synthase EasG catalyses, via a non-enzymatic adduct with reduced glutathione, the conversion of chanoclavine-I aldehyde to agroclavine. Org Biomol Chem 9:4328-35 (2011) PMID:21494745
